terminal olefins biosynthesis II

Source: MetaCyc pathway diagram

Identifier: PWY-7029

Processes:
1. A(H2) + an acyl-[acyl-carrier protein] + malonyl-CoA + H+ => a terminal olefin + acyl-carrier protein + coenzyme A + 2 CO2 + A
   catalysed by: Ols
